crabp2a (ZFIN:ZDB-GENE-020320-4)
GO-CAM causal activity model. Organism: Danio rerio.

Annotated activities:
- crabp2a acts causally upstream of or within hindbrain morphogenesis [PMID 22619388]
- crabp2a acts causally upstream of or within regulation of retinoic acid receptor signaling pathway [PMID 22619388]